MNXR105861: Y+LAT2 Utilized transport

Reaction: L-histidine (MNXM1107769) [side 1] + Na(+) (MNXM27) [side 2] + L-tyrosine (MNXM76) [side 2] = L-histidine (MNXM1107769) [side 2] + Na(+) (MNXM27) [side 1] + L-tyrosine (MNXM76) [side 1]
Mass and charge balanced. Transport between compartments.
Compounds:
- L-histidine (MNXM1107769; chebi:57595), C6H9N3O2, charge 0, SMILES [NH3+][C@@H](CC1=CNC=N1)C(=O)[O-]
- Na(+) (MNXM27; chebi:29101), Na, charge 1, SMILES [Na+]
- L-tyrosine (MNXM76; chebi:58315), C9H11NO3, charge 0, SMILES [NH3+][C@@H](CC1=CC=C(O)C=C1)C(=O)[O-]

The same reaction in each source database:
- BiGG r1950 (Y+LAT2 Utilized transport): Sodium [cytosol] + L-Tyrosine [cytosol] + L-Histidine [extracellular] = L-Histidine [cytosol] + Sodium [extracellular] + L-Tyrosine [extracellular]
- VMH r1950: Sodium [extracellular] + L-histidine [cytosol] + L-tyrosine [extracellular] => Sodium [cytosol] + L-histidine [extracellular] + L-tyrosine [cytosol]
